Hexestrol
KEGG compound C13101
Also called: Exestrol

Properties:
  Formula: C18H22O2
  Exact mass: 270.162
  Mol weight: 270.3661

Comment:
  Same as: D01641

Cross-references:
  CAS: 5635-50-7
  PubChem: 585165
  ChEBI: 31669
  PDB-CCD: HXS[PDBj]
  NIKKAJI: J23.064B
